REXO4: pathway-derived functional interactions
Reactome functional interaction network. Organism: Homo sapiens.

- REXO4 is acted on by [expression control] ESR1, ESR2, GABPA.